Propanediol utilization

A scenario is the conversion of a defined substrate into a defined product. Each reaction list is pooled over the scenarios named above it and their alternative paths, so a single conversion may use only some of its reactions.

Scenario: Propanoate to PropanoylCoA
  Phosphate + Propionyl-CoA <=> CoA + Propionyl phosphate (EC 2.3.1.-, 2.3.1.222, 2.3.1.8)
  ATP + Propionate <=> ADP + Propionyl phosphate (EC 2.7.2.1, 2.7.2.15)
  Glycerol => H2O + Lactaldehyde (EC 4.2.1.30)
  NADP + 1,2-Propanediol <=> NADPH + H+ + Lactaldehyde (EC 1.1.1.21)
  1,2-Propanediol => H2O + Propanal (EC 4.2.1.28)